Ortholog: intracellular multiplication protein IcmX
KEGG ortholog K12225
Symbol: icmX

Functional classification
- KEGG Orthology (KO) > Brite Hierarchies > Protein families: signaling and cellular processes > Secretion system
- Secretion system > Type IV secretion system > Icm/Dot secretion system protein

Cross-references
- TC: 3.A.7.9.1

References
- Brand BC et al. The Legionella pneumophila icm locus: a set of genes required for intracellular multiplication in human macrophages. Mol Microbiol 14:797-808 (1994) PMID:7891565
